# TPP regulon

Organism: Cupriavidus taiwanensis
Source: RegPrecise 3
Regulator type: RNA regulatory element
Size: 6 genes in 1 operons
Method: comparative genomics reconstruction; positions are relative to the first gene's start codon

Regulated operons:
- thiC-thiO-thiS-thiG-thiE-h16_A0240. Element: GGATGAAACAGGGGT... at -201 (score 66.4). Genes: thiC (RALTA_A0179): Phosphomethylpyrimidine synthase; thiO (RALTA_A0180): Glycine oxidase ThiO (EC 1.4.3.19); thiS (RALTA_A0181): Sulfur carrier protein ThiS; thiG (RALTA_A0182): Thiazole synthase; thiE (RALTA_A0183): Thiamin-phosphate pyrophosphorylase (EC 2.5.1.3); h16_A0240 (RALTA_A0184): Acetyltransferase, GNAT family.

Biological process: Thiamine biosynthesis
Effector: Thiamine pyrophosphate
Regulator family: RF00059
Regulog: TPP - Ralstonia
